A compound

[Properties]
* Formula: C5H8N2O2
* Exact mass: 128.0586
* Mol weight: 128.13

[Reactions]
* this compound + NAD+ <=> Thymine + NADH + H+ (R01414, EC 1.3.1.1)

The compound described above: 5,6-Dihydrothymine
KEGG compound C00906
Also called: Dihydrothymine; 5,6-Dihydro-5-methyluracil

[Cross-references]
* CAS: 696-04-8
* PubChem: 4161
* ChEBI: 27468
* NIKKAJI: J79.791J
